Relations of Homo sapiens LTBP1 in Comparative Toxicogenomics Database, through Pathway Commons
This database curates links between chemicals and genes. Its gene-to-gene pairs are inferred by rule, often only because both genes are linked to the same chemical, so the cited papers may not show a direct effect.

LTBP1 has its expression controlled by INS [PMID 28628672]; NOG [PMID 27188386]; PPARA [PMID 19710929]; TGFB1 [PMID 30165855].
LTBP1 has its state changed by CXCL8 [PMID 25435355, 28238931]; HSPA1A [PMID 25435355, 31730894].
LTBP1 is affected by 17beta-estradiol [PMID 17404688, 19167446, 20660070, 20823114, 30165855, 31646340]; 2,3,7,8-tetrachlorodibenzodioxine [PMID 14728982, 23152189, 32109520, 33387578]; 3-isobutyl-1-methyl-7H-xanthine [PMID 28628672]; 4,4'-sulfonyldiphenol [PMID 28628672, 31601247, 34186270]; Arsenic [PMID 25304211]; BKM120 [PMID 36139627]; Bisphenol B [PMID 34186270]; CGP 52608 [PMID 28238834]; Glyphosate [PMID 31295307]; Licochalcone B [PMID 33647349]; N(alpha)-methyl-L-tryptophan [PMID 31054353]; O-methyleugenol [PMID 32234424]; afimoxifene [PMID 16849584]; aflatoxin B1 [PMID 30157460, 32234424]; aristolochic acid A [PMID 33212167]; arsenite(3-) [PMID 31646340]; asbestos [PMID 21563230]; benzene [PMID 19162166]; benzo[a]pyrene [PMID 25435355, 27901495]; benzo[a]pyrene diol epoxide I [PMID 19150397, 20018196]; bisphenol A [PMID 28628672, 31601247]; bisphenol F [PMID 28628672, 34186270]; bucladesine [PMID 20823114]; butanal [PMID 26079696]; cadmium atom [PMID 29741670, 31646340].
LTBP1 is affected by cisplatin [PMID 22023808, 27392435]; cobalt dichloride [PMID 19320972, 24386269]; cyclosporin A [PMID 27989131]; dexamethasone [PMID 28628672]; disodium selenite [PMID 18175754]; dorsomorphin [PMID 27188386]; fulvestrant [PMID 31646340]; hydrogen peroxide [PMID 20044591]; indometacin [PMID 28628672]; isotretinoin [PMID 20436886]; medroxyprogesterone acetate [PMID 20823114]; paracetamol [PMID 29067470]; perfluorononanoic acid [PMID 32588087]; perfluorooctanoic acid [PMID 28511854, 32588087]; pirinixic acid [PMID 19710929]; progesterone [PMID 17404688, 20660070, 21795739]; raloxifene hydrochloride [PMID 14699072]; silicon dioxide [PMID 25895662]; sodium arsenite [PMID 25879800]; sotorasib [PMID 36139627]; tamoxifen [PMID 14699072]; testosterone enanthate [PMID 17440010]; titanium dioxide [PMID 23825117]; trametinib [PMID 36139627]; trichostatin A [PMID 24935251, 26272509, 27188386].
LTBP1 is affected by triclosan [PMID 30510588]; tris(2-butoxyethyl) phosphate [PMID 29024780]; valproic acid [PMID 24383497, 24896083, 24935251, 25979313, 26272509, 27188386 and 1 more].
LTBP1 is in a complex with RORA.